A KEGG ortholog group

[Functional classification]
  KEGG Orthology (KO) > Brite Hierarchies > Protein families: signaling and cellular processes > Exosome
  KEGG Orthology (KO) > Brite Hierarchies > RNA family > Non-coding RNAs
  Exosome > Exosomal RNA > Exosomal RNA of lung cancer cells
  Non-coding RNAs > Small non-coding RNA > Micro RNA

This ortholog is microRNA 579.
KEGG ortholog K17189
Symbol: MIR579

[Genes in model organisms]
  Homo sapiens (human): MIR579

[References]
  El Gazzar M et al. MicroRNA-146a regulates both transcription silencing and translation disruption of TNF-alpha during TLR4-induced gene reprogramming. J Leukoc Biol 90:509-19 (2011) doi:10.1189/jlb.0211074
